Pathway: tetrahydrofolate interconversion
Organism: Sphingopyxis alaskensis (strain DSM 13593 / LMG 18877 / RB2256) (Sphingomonas alaskensis)

Class: One-carbon metabolism

Member: Bifunctional protein FolD, gene folD (Sala_3097), UniProt Q1GNH1, EC 1.5.1.5, 3.5.4.9
  (6R)-5,10-methylene-5,6,7,8-tetrahydrofolate + NADP(+) = (6R)-5,10-methenyltetrahydrofolate + NADPH [RHEA:22812]
  (6R)-5,10-methenyltetrahydrofolate + H2O = (6R)-10-formyltetrahydrofolate + H(+) [RHEA:23700]
  Evidence for the pathway: by sequence model
Member: Serine hydroxymethyltransferase, gene glyA (Sala_0791), UniProt Q1GV11, EC 2.1.2.1
  (6R)-5,10-methylene-5,6,7,8-tetrahydrofolate + glycine + H2O = (6S)-5,6,7,8-tetrahydrofolate + L-serine [RHEA:15481]
  Cofactors: pyridoxal 5'-phosphate
  Location: Cytoplasm
  Function: Catalyzes the reversible interconversion of serine and glycine with tetrahydrofolate (THF) serving as the one-carbon carrier. This reaction serves as the major source of one-carbon groups required for the biosynthesis of purines, thymidylate, methionine, and other important biomolecules. Also exhibits THF-independent aldolase activity toward beta-hydroxyamino acids, producing glycine and aldehydes, via a retro-aldol mechanism.
  Evidence for the pathway: by sequence model
